Organism: Homo sapiens
Source: PhosphoSitePlus regulatory sites

Modified sites with a known effect (2):
- S11 phosphorylation: EGAEKGKsFKQRLVL | function: intracellular localization | process: cell motility, induced; cytoskeletal reorganization | PMID 17346701; 21873454
- S222 phosphorylation: MNPARDLsPRLFTAL | domain MIP | process: cytoskeletal reorganization | note: mutation decreases sensitivity to hypo-osmolar conditions and formation of filopodia; ?lopodia formation | PMID 17346701; 28419510

Protein: AQP9 (aquaporin 9)
Protein type: Channel, misc.; Membrane protein, integral; Membrane protein, multi-pass; Transporter; Transporter, aquaporin family
UniProt: O43315
